PMID:31006538_LN_enabled by TEX264 Hsap
Organism: Homo sapiens, Mus musculus
Type: Gene Ontology causal activity model
Gene products: CCPG1, Cyb5a, GABARAP, GABARAPL1, GABARAPL2, Lamp1, MAP1LC3A, MAP1LC3B, MAP1LC3C, Map1lc3a, RETREG1, RTN3, Rb1cc1, Rtn4, SEC61B, SEC62, SQSTM1, TEX264, Tex264, WIPI2

Activities:
1. activity of TEX264 [PMID 31006538]
   is causally upstream of or within reticulophagy [PMID 31006538]
2. activity of Tex264 [PMID 31006538]
   is causally upstream of or within reticulophagy [PMID 31006538]
3. activity of Rb1cc1 [PMID 31006538]
   is causally upstream of or within reticulophagy [PMID 31006538]
4. activity of Rb1cc1 [PMID 31006538]
   is causally upstream of or within autophagy [PMID 31006538]
5. activity of RETREG1 [PMID 31006538]
   is causally upstream of or within reticulophagy [PMID 31006538]
6. activity of CCPG1 [PMID 31006538]
   is causally upstream of or within reticulophagy [PMID 31006538]
7. activity of RTN3 [PMID 31006538]
   is causally upstream of or within reticulophagy [PMID 31006538]
8. activity of SEC62 [PMID 31006538]
   is causally upstream of or within reticulophagy [PMID 31006538]
9. protein binding, enabled by TEX264 [PMID 31006538]
10. signaling receptor activity, enabled by TEX264 [PMID 31006538]
11. signaling receptor activity, enabled by Tex264 [PMID 31006538]
12. protein binding, enabled by SQSTM1 [PMID 31006538]
13. protein binding, enabled by MAP1LC3A [PMID 31006538]
14. protein binding, enabled by MAP1LC3B [PMID 31006538]
15. protein binding, enabled by MAP1LC3C [PMID 31006538]
16. protein binding, enabled by GABARAP [PMID 31006538]
17. protein binding, enabled by GABARAPL1 [PMID 31006538]
18. protein binding, enabled by GABARAPL2 [PMID 31006538]
19. protein binding, enabled by RETREG1 [PMID 31006538]
20. protein binding, enabled by CCPG1 [PMID 31006538]
Other statements:
- Cyb5a (located in endoplasmic reticulum) [PMID 31006538]
- Lamp1 (located in autophagosome membrane) [PMID 31006538]
- Map1lc3a (located in autophagosome) [PMID 31006538]
- Rb1cc1 (located in autophagosome membrane) [PMID 31006538]
- Rtn4 (located in endoplasmic reticulum) [PMID 31006538]
- SEC61B (located in endoplasmic reticulum) [PMID 31006538]
- TEX264 (located in autophagosome membrane) [PMID 31006538]
- TEX264 (located in endoplasmic reticulum) [PMID 31006538]
- Tex264 (located in autophagosome membrane) [PMID 31006538]
- Tex264 (located in endoplasmic reticulum) [PMID 31006538]
- WIPI2 (located in autophagosome membrane) [PMID 31006538]